Relations of Homo sapiens KRT8P35 in Comparative Toxicogenomics Database, through Pathway Commons

KRT8P35 is affected by folic acid [PMID 21867686].